Pathway figure: Molecular mechanisms of T cell co-stimulation and co-inhibition
Paper: Molecular mechanisms of T cell co-stimulation and co-inhibition. Lieping Chen, et al. Nat Rev Immunol. ;13(4):227-242. PMC3786574, F2
Automatic matches of the figure's words to Homo sapiens gene names (unchecked): ICOS, CD28, BTLA, CTLA4, CDC42, RAC1, MTOR

Caption: Primary nodes of signalling activity downstream of T cell receptor (TCR)–CD3 and CD28 and inducible T cell co-stimulator (ICOS) co-stimulatory receptors overlap significantly. CD28 associates with proximal signalling molecules through the YMNM and PYAP motifs to co-stimulate several major signalling nodes, leading to activation of distal pathways involved in cell growth, activation of effector function and survival. ICOS lacks a PYAP motif but contains a YMFM motif that recruits the more active phosphatidylinositol 3-kinase (PI3K) subunit p50α (indicated by a thick arrow), thus leading to enhanced AKT signalling. ICOS also induces interleukin-4 (IL-4) through a C-MAF pathway. Co-inhibitory signalling downstream of B and T lymphocyte attenuator (BTLA), programmed cell death 1 (PD1) and cytotoxic T lymphocyte antigen 4 (CTLA4) suppresses T cell activation and function through the recruitment of the phosphatases SH2 domain-containing tyrosine phosphatase 1 (SHP1), SHP2 and serine/threonine protein phosphatase 2A (PP2A). These phosphatases dephosphorylate several of the major signalling nodes that are essential for co-stimulation of T cells. PD1 has also been shown to inhibit the RAS–extracellular signal-regulated kinase (ERK) pathway. Additional co-inhibitory pathways have been posited for CTLA4, PD1 and BTLA. BTLA and CTLA4 may also transduce positive signals in some contexts. BTLA may associate with growth factor receptor-bound protein 2 (GRB2) to activate PI3K and promote T cell survival, whereas CTLA4 may also activate PI3K through a YVKM motif. AP, activator protein; mTOR, mammalian target of rapamycin; NF-κB, nuclear factor-κB; NFAT, nuclear factor of activated T cells; PKCθ, protein kinase Cθ; PLCγ, phospholipase Cγ.
